dioleoyl ethylene glycol
Homo sapiens, Comparative Toxicogenomics Database, MeSH C056213

Interactions in context:
- dioleoyl ethylene glycol inhibits the reaction [Phosphatidylinositols results in increased expression of APOA1 protein] (PMID 19013290)
